Category: Idiopathic Pulmonary Fibrosis
Organism: Homo sapiens
Source: DisGeNet, disease

Members (17):
1. ABCA3, ATP11A, DPP9, DSP, FAM13A, HIF1A, MMP3, MUC5B, PARN, PLAU, RTEL1, SFTPA1, SFTPA2, SFTPC, STN1, TERT, WNT5A